Ortholog: EEF1A N-terminal glycine/lysine methyltransferase
KEGG ortholog K17878
Symbol: NNT1
EC: 2.1.1.-

## Functional classification
* KEGG Orthology (KO) > Brite Hierarchies > Protein families: genetic information processing > Translation factors
* Translation factors > Eukaryotic type > Elongation factors > Elongation associated factors

## Genes in model organisms
* Saccharomyces cerevisiae (budding yeast): NNT1
* Schizosaccharomyces pombe (fission yeast): nnt1

## Cross-references
* COG: COG3897

## References
* Hamey JJ et al. Novel N-terminal and Lysine Methyltransferases That Target Translation Elongation Factor 1A in Yeast and Human. Mol Cell Proteomics 15:164-76 (2016) PMID:26545399
